Secondary Metabolites: Valine and I-leucine biosynthesis from pyruvate (PW000978)

Organism: Escherichia coli K-12 MG1655
Source: ECMDB

Proteins
2-isopropylmalate synthase (leuA, b0074, P09151); 3-isopropylmalate dehydratase large subunit (leuC, b0072, P0A6A6); 3-isopropylmalate dehydratase small subunit (leuD, b0071, P30126); 3-isopropylmalate dehydrogenase (leuB, b0073, P30125); Acetolactate synthase isozyme 3 large subunit (ilvI, b0077, P00893); Acetolactate synthase isozyme 3 small subunit (ilvH, b0078, P00894); Branched-chain-amino-acid aminotransferase (ilvE, b3770, P0AB80); D-malate dehydrogenase [decarboxylating] (dmlA, b1800, P76251); Dihydroxy-acid dehydratase (ilvD, b3771, P05791); Ketol-acid reductoisomerase (ilvC, b3774, P05793)

Metabolites
(R) 2,3-Dihydroxy-3-methylvalerate; (S)-2-Acetolactate; 2-Isopropyl-3-oxosuccinate; 2-Isopropylmalic acid; 3-Hydroxy-3-methyl-2-oxobutanoic acid; 3-Isopropylmalate; 3-Methyl-2-oxovaleric acid; Acetyl-CoA; Carbon dioxide; Coenzyme A; Hydrogen ion; Isopropylmaleate; Ketoleucine; L-Glutamate; L-Leucine; L-Valine; NAD; NADH; NADP; NADPH; Oxoglutaric acid; Pyruvic acid; Water

Reactions of these enzymes among the pathway's metabolites
1. 2 Pyruvic acid + Hydrogen Ion => Carbon dioxide + (S)-2-Acetolactate; enzyme: Acetolactate synthase isozyme 3 large subunit (ilvI), Acetolactate synthase isozyme 3 small subunit (ilvH)
2. (S)-2-Acetolactate <=> 3-Hydroxy-3-methyl-2-oxobutanoic acid; enzyme: Ketol-acid reductoisomerase (ilvC)
3. (R) 2,3-Dihydroxy-3-methylvalerate => Water + 3-Methyl-2-oxovaleric acid; enzyme: Dihydroxy-acid dehydratase (ilvD)
4. 3-Methyl-2-oxovaleric acid + Water + Acetyl-CoA => Coenzyme A + Hydrogen ion + 2-Isopropylmalic acid; enzyme: 2-isopropylmalate synthase (leuA)
5. 2-Isopropylmalic acid => Water + Isopropylmaleate; enzyme: 3-isopropylmalate dehydratase large subunit (leuC), 3-isopropylmalate dehydratase small subunit (leuD)
6. Isopropylmaleate + Water => 3-Isopropylmalate; enzyme: 3-isopropylmalate dehydratase large subunit (leuC), 3-isopropylmalate dehydratase small subunit (leuD)
7. 3-Isopropylmalate => Isopropylmaleate + Water (PMID 22102590); enzyme: 3-isopropylmalate dehydratase large subunit (leuC)
8. 3-Isopropylmalate + NAD => NADH + Hydrogen Ion + 2-Isopropyl-3-oxosuccinate; enzyme: 3-isopropylmalate dehydrogenase (leuB), D-malate dehydrogenase [decarboxylating] (dmlA)